Mir764 (MGI:MGI:3691610)
GO-CAM causal activity model. Organism: Mus musculus.

Annotated activities:
- Mir764 acts causally upstream of or within cellular response to leukemia inhibitory factor [expression pattern: PMID 20439489]